Key amino acids of E protein involved in early flavivirus infection: viral entry
The key amino acids of E protein involved in early flavivirus infection: viral entry. Tao Hu, et al. Virol J. 2021;18:136. PMC8254458, F1

The flavivirus replication cycle and the fusogenic conformational change in the E protein during cell entry. (A) Viral particles first interact with attachment factors that are required to bind the virion to the cell surface, which is followed by specific interactions with entry receptors. The attachment factors include DC-SIGN, HSP70, GAG, etc. Flaviviruses enter cells mainly through the clathrin-mediated endocytic pathway. In the low-pH environment of the endosome, conformational changes and rearrangements of the E protein of the virus are triggered that allow the fusion of viral and endosomal membranes, resulting in the release of viral RNA into the cytoplasm. The released positive-sense RNA ((+) RNA) initiates translation at the rough ER membrane and produces a single polyprotein. NS2B3 and cellular signal peptidases cleave the co- and posttranslational polyproteins into structural and nonstructural proteins. Nonstructural proteins participate in RNA replication in the replication complex (RC). (+) RNA can be incorporated into viral particles, which occur in the ER. Following the viral assembly step, the maturation of virions containing prM occurs along the release pathway by furin-mediated cleavage of prM. Mature virions are released by exocytosis. The asterisk indicates the lifecycle in which the E protein participates. (B) Schematic of the fusion process. The E dimer anchored in the viral membrane (first panel). The E dimer is separated under the low-pH conditions in endosomes; the fusion peptide is inserted in the endosomal membrane (second panel). Domain III shifts and rotates to create trimer contacts, causing the C-terminal portion of the E protein to fold back towards the fusion loop. The energy released by this refolding causes the membrane to bend (third panel). Generation of the final postfusion structure and opening of the fusion pore (fourth panel). This conformation enables the viral genome to be released into the cytoplasm
